Reaction: diphosphate (MNXM11) + Adenylated molybdopterin (MNXM1369017) = Molybdopterin (MNXM1365591) + H(+) (MNXM1) + ATP (MNXM3)
Mass and charge balanced.
Compounds:
- diphosphate (MNXM11; chebi:33019), HO7P2, charge -3, SMILES [H]OP(=O)([O-])OP(=O)([O-])[O-]
- Adenylated molybdopterin (MNXM1369017; seedM:cpd21090), C20H23N10O12P2S2, charge -3, SMILES NC1=NC(=O)C2=C(N1)N[C@@H]1O[C@H](COP(=O)([O-])OP(=O)([O-])OC[C@H]3O[C@@H](N4C=NC5=C(N)N=CN=C54)[C@H](O)[C@@H]3O)C(=S)C([S-])[C@@H]1N2
- Molybdopterin (MNXM1365591; seedM:cpd03520), C10H11N5O6PS2, charge -3, SMILES NC1=NC(=O)C2=C(N1)N[C@@H]1O[C@H](COP(=O)([O-])[O-])C(=S)C([S-])[C@@H]1N2
- H(+) (MNXM1; mnx:PROTON), H, charge 1, SMILES [H+]
- ATP (MNXM3; chebi:30616), C10H12N5O13P3, charge -4, SMILES NC1=NC=NC2=C1N=CN2[C@@H]1O[C@H](COP(=O)([O-])OP(=O)([O-])OP(=O)([O-])[O-])[C@@H](O)[C@H]1O

The same reaction in each source database:
- ModelSEED: ATP + Molybdopterin = PPi + Adenylated molybdopterin

Names: ATP:molybdopterin adenylyltransferase; Cnx1 (ambiguous); MogA; R09726; molybdopterin adenylyltransferase
EC numbers: 2.7.7.75 (molybdopterin adenylyltransferase)
Source identifiers: ModelSEED rxn16574
MetaNetX MNXR195507
